Organism: Shigella flexneri

Sub-pathway: XMP from IMP
Step 1 of 1: Inosine-5'-monophosphate dehydrogenase, gene guaB (SF2554), UniProt P0ADG9, EC 1.1.1.205
  IMP + NAD(+) + H2O = XMP + NADH + H(+) [RHEA:11708]
  Cofactors: K(+)
  Regulation: Mycophenolic acid (MPA) is a non-competitive inhibitor that prevents formation of the closed enzyme conformation by binding to the same site as the amobile flap. In contrast, mizoribine monophosphate (MZP) is a competitive inhibitor that induces the closed conformation. MPA is a potent inhibitor of mammalian IMPDHs but a poor inhibitor of the bacterial enzymes. MZP is a more potent inhibitor of bacterial IMPDH.
  Function: Catalyzes the conversion of inosine 5'-phosphate (IMP) to xanthosine 5'-phosphate (XMP), the first committed and rate-limiting step in the de novo synthesis of guanine nucleotides, and therefore plays an important role in the regulation of cell growth.
  Evidence for the pathway: by sequence model

Pathway: XMP biosynthesis via de novo pathway (purine metabolism) in Shigella flexneri.
